Reaction: diphosphate (MNXM11) + L-seryl-5'-AMP (MNXM726941) = ATP (MNXM3) + L-serine (MNXM737787)
Mass and charge balanced.
Compounds:
- diphosphate (MNXM11; chebi:33019), HO7P2, charge -3, SMILES [H]OP(=O)([O-])OP(=O)([O-])[O-]
- L-seryl-5'-AMP (MNXM726941; chebi:61231), C13H18N6O9P, charge -1, SMILES NC1=NC=NC2=C1N=CN2[C@@H]1O[C@H](COP(=O)([O-])OC(=O)[C@@H](N)CO)[C@@H](O)[C@H]1O
- ATP (MNXM3; chebi:30616), C10H12N5O13P3, charge -4, SMILES NC1=NC=NC2=C1N=CN2[C@@H]1O[C@H](COP(=O)([O-])OP(=O)([O-])OP(=O)([O-])[O-])[C@@H](O)[C@H]1O
- L-serine (MNXM737787; chebi:33384), C3H7NO3, charge 0, SMILES [NH3+][C@@H](CO)C(=O)[O-]

The same reaction in each source database:
- BiGG: Diphosphate + L-seryl-AMP = ATP C10H12N5O13P3 + H+ + L-Serine
- MetaCyc: L-serine + ATP + H+ => (L-seryl)adenylate + diphosphate
- Rhea: L-serine + ATP = L-seryl-5'-AMP + diphosphate
- SABIO-RK: ATP + L-Serine = Diphosphate + (L-Seryl)adenylate
- ModelSEED: ATP + L-Serine = PPi + (L-Seryl)adenylate

Names: (L-seryl)adenylate synthase; ENTF-RXN.c
EC numbers: 2.7.7.-; 6.3.2
Source identifiers: BiGG SERASr, MetaCyc ENTF-RXN, Rhea 28570, SABIO-RK 981, ModelSEED rxn00418
MetaNetX MNXR146407
